Left side:
- (2E)-N-(undecanoyl)-2-dehydrotyrosine [(2E)-N-(undecanoyl)-2-dehydrotyrosine(1-)]: CHEBI:747710; formula C20H28NO4, charge -1
- ATP [ATP(4−)]: CHEBI:30616; formula C10H12N5O13P3, charge -4; SMILES Nc1ncnc2c1ncn2[C@@H]1O[C@H](COP(=O)([O-])OP(=O)([O-])OP(=O)([O-])[O-])[C@@H](O)[C@H]1O
Right side:
- (E)-decyltyrazolone: CHEBI:747668; formula C20H27NO3, charge 0
- AMP [adenosine 5'-monophosphate(2−)]: CHEBI:456215; formula C10H12N5O7P, charge -2; SMILES Nc1ncnc2c1ncn2[C@@H]1O[C@H](COP(=O)([O-])[O-])[C@@H](O)[C@H]1O
- diphosphate [diphosphate(3−)]: CHEBI:33019; formula HO7P2, charge -3; SMILES O=P([O-])([O-])OP(=O)([O-])O
Status: approved, chemically balanced.

Literature: PMID:34099916

These participants make up RHEA:88859: (2E)-N-(undecanoyl)-2-dehydrotyrosine + ATP = (E)-decyltyrazolone + AMP + diphosphate
Specific form of: a (2E)-N-acyl-2-dehydrotyrosine + ATP = an (E)-alkyltyrazolone + AMP + diphosphate (RHEA:88263)
